Organism: Acidobacterium capsulatum (strain ATCC 51196 / DSM 11244 / BCRC 80197 / JCM 7670 / NBRC 15755 / NCIMB 13165 / 161)

Sub-pathway: AMP from adenine
Step 1 of 1: Adenine phosphoribosyltransferase, gene apt (ACP_2871), UniProt C1F3T2, EC 2.4.2.7
  AMP + diphosphate = 5-phospho-alpha-D-ribose 1-diphosphate + adenine [RHEA:16609]
  Location: Cytoplasm
  Evidence for the pathway: by sequence model

Pathway: AMP biosynthesis via salvage pathway (purine metabolism) in Acidobacterium capsulatum (strain ATCC 51196 / DSM 11244 / BCRC 80197 / JCM 7670 / NBRC 15755 / NCIMB 13165 / 161).
